camk1da (ZFIN:ZDB-GENE-080402-7)
GO-CAM causal activity model. Organism: Danio rerio.

Annotated activities:
- camk1da has calcium/calmodulin-dependent protein kinase activity [PMID 27207832]
- camk1da acts causally upstream of or within pancreas regeneration [PMID 26963759]
- camk1da acts causally upstream of or within endocrine pancreas development [PMID 26963759]
- camk1da acts causally upstream of or within cartilage development [PMID 24099663]